canatoxin
Mus musculus, Comparative Toxicogenomics Database, MeSH C032815

Effects on cell and tissue processes:
- canatoxin results in decreased long-term synaptic potentiation, in Hippocampus (PMID 33631299)
